# TRIM9
Organism: Homo sapiens
Identifier: Q9C026
Protein name: E3 ubiquitin-protein ligase TRIM9

Regulation collected from pathway and interaction resources:
1. TRIM9 (E3 ubiquitin-protein ligase TRIM9) inhibits TRIM9 [BioGRID, HPRD, Lit-BM-17, SIGNOR; PMID 26702829, 11331580, 24778312, 20085810]
2. BIRC6+RPS27A complex activates TRIM9 [SIGNOR; PMID 34199813]
3. BIRC6+UBA52 complex activates TRIM9 [SIGNOR; PMID 34199813]
4. BIRC6+UBB complex activates TRIM9 [SIGNOR; PMID 34199813]
5. BIRC6+UBC complex activates TRIM9 [SIGNOR; PMID 34199813]
6. MAPK14 (Mitogen-activated protein kinase 14) acts on TRIM9 [PhosphoSite; PMID 29669288]
7. RPS27A+UBE2A complex activates TRIM9 [SIGNOR; PMID 34199813]
8. RPS27A+UBE2B complex activates TRIM9 [SIGNOR; PMID 34199813]
9. RPS27A+UBE2C complex activates TRIM9 [SIGNOR; PMID 34199813]
10. RPS27A+UBE2D1 complex activates TRIM9 [SIGNOR; PMID 34199813]
11. RPS27A+UBE2D2 complex activates TRIM9 [SIGNOR; PMID 34199813]
12. RPS27A+UBE2D3 complex activates TRIM9 [SIGNOR; PMID 34199813]
13. RPS27A+UBE2D4 complex activates TRIM9 [SIGNOR; PMID 34199813]
14. RPS27A+UBE2E1 complex activates TRIM9 [SIGNOR; PMID 34199813]
15. RPS27A+UBE2E2 complex activates TRIM9 [SIGNOR; PMID 34199813]
16. RPS27A+UBE2E3 complex activates TRIM9 [SIGNOR; PMID 34199813]
17. RPS27A+UBE2G1 complex activates TRIM9 [SIGNOR; PMID 34199813]
18. RPS27A+UBE2G2 complex activates TRIM9 [SIGNOR; PMID 34199813]
19. RPS27A+UBE2H complex activates TRIM9 [SIGNOR; PMID 34199813]
20. RPS27A+UBE2I complex activates TRIM9 [SIGNOR; PMID 34199813]
21. RPS27A+UBE2J1 complex activates TRIM9 [SIGNOR; PMID 34199813]
22. RPS27A+UBE2J2 complex activates TRIM9 [SIGNOR; PMID 34199813]
23. RPS27A+UBE2K complex activates TRIM9 [SIGNOR; PMID 34199813]
24. RPS27A+UBE2L3 complex activates TRIM9 [SIGNOR; PMID 34199813]
25. RPS27A+UBE2L5 complex activates TRIM9 [SIGNOR; PMID 34199813]
26. RPS27A+UBE2L6 complex activates TRIM9 [SIGNOR; PMID 34199813]
27. RPS27A+UBE2M complex activates TRIM9 [SIGNOR; PMID 34199813]
28. RPS27A+UBE2N complex activates TRIM9 [SIGNOR; PMID 34199813]
29. RPS27A+UBE2NL complex activates TRIM9 [SIGNOR; PMID 34199813]
30. RPS27A+UBE2Q1 complex activates TRIM9 [SIGNOR; PMID 34199813]
31. RPS27A+UBE2Q2 complex activates TRIM9 [SIGNOR; PMID 34199813]
32. RPS27A+UBE2R2 complex activates TRIM9 [SIGNOR; PMID 34199813]
33. RPS27A+UBE2S complex activates TRIM9 [SIGNOR; PMID 34199813]
34. RPS27A+UBE2T complex activates TRIM9 [SIGNOR; PMID 34199813]
35. RPS27A+UBE2U complex activates TRIM9 [SIGNOR; PMID 34199813]
36. RPS27A+UBE2V1 complex activates TRIM9 [SIGNOR; PMID 34199813]
37. RPS27A+UBE2V2 complex activates TRIM9 [SIGNOR; PMID 34199813]
38. RPS27A+UBE2W complex activates TRIM9 [SIGNOR; PMID 34199813]
39. RPS27A+UBE2Z complex activates TRIM9 [SIGNOR; PMID 34199813]
40. UBA52+UBE2A complex activates TRIM9 [SIGNOR; PMID 34199813]
41. UBA52+UBE2B complex activates TRIM9 [SIGNOR; PMID 34199813]
42. UBA52+UBE2C complex activates TRIM9 [SIGNOR; PMID 34199813]
43. UBA52+UBE2D1 complex activates TRIM9 [SIGNOR; PMID 34199813]
44. UBA52+UBE2D2 complex activates TRIM9 [SIGNOR; PMID 34199813]
45. UBA52+UBE2D3 complex activates TRIM9 [SIGNOR; PMID 34199813]
46. UBA52+UBE2D4 complex activates TRIM9 [SIGNOR; PMID 34199813]
47. UBA52+UBE2E1 complex activates TRIM9 [SIGNOR; PMID 34199813]
48. UBA52+UBE2E2 complex activates TRIM9 [SIGNOR; PMID 34199813]
49. UBA52+UBE2E3 complex activates TRIM9 [SIGNOR; PMID 34199813]
50. UBA52+UBE2G1 complex activates TRIM9 [SIGNOR; PMID 34199813]
51. UBA52+UBE2G2 complex activates TRIM9 [SIGNOR; PMID 34199813]
52. UBA52+UBE2H complex activates TRIM9 [SIGNOR; PMID 34199813]
53. UBA52+UBE2I complex activates TRIM9 [SIGNOR; PMID 34199813]
54. UBA52+UBE2J1 complex activates TRIM9 [SIGNOR; PMID 34199813]
55. UBA52+UBE2J2 complex activates TRIM9 [SIGNOR; PMID 34199813]
56. UBA52+UBE2K complex activates TRIM9 [SIGNOR; PMID 34199813]
57. UBA52+UBE2L3 complex activates TRIM9 [SIGNOR; PMID 34199813]
58. UBA52+UBE2L5 complex activates TRIM9 [SIGNOR; PMID 34199813]
59. UBA52+UBE2L6 complex activates TRIM9 [SIGNOR; PMID 34199813]
60. UBA52+UBE2M complex activates TRIM9 [SIGNOR; PMID 34199813]
61. UBA52+UBE2N complex activates TRIM9 [SIGNOR; PMID 34199813]
62. UBA52+UBE2NL complex activates TRIM9 [SIGNOR; PMID 34199813]
63. UBA52+UBE2Q1 complex activates TRIM9 [SIGNOR; PMID 34199813]
64. UBA52+UBE2Q2 complex activates TRIM9 [SIGNOR; PMID 34199813]
65. UBA52+UBE2R2 complex activates TRIM9 [SIGNOR; PMID 34199813]
66. UBA52+UBE2S complex activates TRIM9 [SIGNOR; PMID 34199813]
67. UBA52+UBE2T complex activates TRIM9 [SIGNOR; PMID 34199813]
68. UBA52+UBE2U complex activates TRIM9 [SIGNOR; PMID 34199813]
69. UBA52+UBE2V1 complex activates TRIM9 [SIGNOR; PMID 34199813]
70. UBA52+UBE2V2 complex activates TRIM9 [SIGNOR; PMID 34199813]
71. UBA52+UBE2W complex activates TRIM9 [SIGNOR; PMID 34199813]
72. UBA52+UBE2Z complex activates TRIM9 [SIGNOR; PMID 34199813]
73. UBB+UBE2A complex activates TRIM9 [SIGNOR; PMID 34199813]
74. UBB+UBE2B complex activates TRIM9 [SIGNOR; PMID 34199813]
75. UBB+UBE2C complex activates TRIM9 [SIGNOR; PMID 34199813]
76. UBB+UBE2D1 complex activates TRIM9 [SIGNOR; PMID 34199813]
77. UBB+UBE2D2 complex activates TRIM9 [SIGNOR; PMID 34199813]
78. UBB+UBE2D3 complex activates TRIM9 [SIGNOR; PMID 34199813]
79. UBB+UBE2D4 complex activates TRIM9 [SIGNOR; PMID 34199813]
80. UBB+UBE2E1 complex activates TRIM9 [SIGNOR; PMID 34199813]
81. UBB+UBE2E2 complex activates TRIM9 [SIGNOR; PMID 34199813]
82. UBB+UBE2E3 complex activates TRIM9 [SIGNOR; PMID 34199813]
83. UBB+UBE2G1 complex activates TRIM9 [SIGNOR; PMID 34199813]
84. UBB+UBE2G2 complex activates TRIM9 [SIGNOR; PMID 34199813]
85. UBB+UBE2H complex activates TRIM9 [SIGNOR; PMID 34199813]
86. UBB+UBE2I complex activates TRIM9 [SIGNOR; PMID 34199813]
87. UBB+UBE2J1 complex activates TRIM9 [SIGNOR; PMID 34199813]
88. UBB+UBE2J2 complex activates TRIM9 [SIGNOR; PMID 34199813]
89. UBB+UBE2K complex activates TRIM9 [SIGNOR; PMID 34199813]
90. UBB+UBE2L3 complex activates TRIM9 [SIGNOR; PMID 34199813]
91. UBB+UBE2L5 complex activates TRIM9 [SIGNOR; PMID 34199813]
92. UBB+UBE2L6 complex activates TRIM9 [SIGNOR; PMID 34199813]
93. UBB+UBE2M complex activates TRIM9 [SIGNOR; PMID 34199813]
94. UBB+UBE2N complex activates TRIM9 [SIGNOR; PMID 34199813]
95. UBB+UBE2NL complex activates TRIM9 [SIGNOR; PMID 34199813]
96. UBB+UBE2Q1 complex activates TRIM9 [SIGNOR; PMID 34199813]
97. UBB+UBE2Q2 complex activates TRIM9 [SIGNOR; PMID 34199813]
98. UBB+UBE2R2 complex activates TRIM9 [SIGNOR; PMID 34199813]
99. UBB+UBE2S complex activates TRIM9 [SIGNOR; PMID 34199813]
100. UBB+UBE2T complex activates TRIM9 [SIGNOR; PMID 34199813]
101. UBB+UBE2U complex activates TRIM9 [SIGNOR; PMID 34199813]
102. UBB+UBE2V1 complex activates TRIM9 [SIGNOR; PMID 34199813]
103. UBB+UBE2V2 complex activates TRIM9 [SIGNOR; PMID 34199813]
104. UBB+UBE2W complex activates TRIM9 [SIGNOR; PMID 34199813]
105. UBB+UBE2Z complex activates TRIM9 [SIGNOR; PMID 34199813]
106. UBC+UBE2A complex activates TRIM9 [SIGNOR; PMID 34199813]
107. UBC+UBE2B complex activates TRIM9 [SIGNOR; PMID 34199813]
108. UBC+UBE2C complex activates TRIM9 [SIGNOR; PMID 34199813]
109. UBC+UBE2D1 complex activates TRIM9 [SIGNOR; PMID 34199813]
110. UBC+UBE2D2 complex activates TRIM9 [SIGNOR; PMID 34199813]
111. UBC+UBE2D3 complex activates TRIM9 [SIGNOR; PMID 34199813]
112. UBC+UBE2D4 complex activates TRIM9 [SIGNOR; PMID 34199813]
113. UBC+UBE2E1 complex activates TRIM9 [SIGNOR; PMID 34199813]
114. UBC+UBE2E2 complex activates TRIM9 [SIGNOR; PMID 34199813]
115. UBC+UBE2E3 complex activates TRIM9 [SIGNOR; PMID 34199813]
116. UBC+UBE2G1 complex activates TRIM9 [SIGNOR; PMID 34199813]
117. UBC+UBE2G2 complex activates TRIM9 [SIGNOR; PMID 34199813]
118. UBC+UBE2H complex activates TRIM9 [SIGNOR; PMID 34199813]
119. UBC+UBE2I complex activates TRIM9 [SIGNOR; PMID 34199813]
120. UBC+UBE2J1 complex activates TRIM9 [SIGNOR; PMID 34199813]
121. UBC+UBE2J2 complex activates TRIM9 [SIGNOR; PMID 34199813]
122. UBC+UBE2K complex activates TRIM9 [SIGNOR; PMID 34199813]
123. UBC+UBE2L3 complex activates TRIM9 [SIGNOR; PMID 34199813]
124. UBC+UBE2L5 complex activates TRIM9 [SIGNOR; PMID 34199813]
125. UBC+UBE2L6 complex activates TRIM9 [SIGNOR; PMID 34199813]
126. UBC+UBE2M complex activates TRIM9 [SIGNOR; PMID 34199813]
127. UBC+UBE2N complex activates TRIM9 [SIGNOR; PMID 34199813]
128. UBC+UBE2NL complex activates TRIM9 [SIGNOR; PMID 34199813]
129. UBC+UBE2Q1 complex activates TRIM9 [SIGNOR; PMID 34199813]
130. UBC+UBE2Q2 complex activates TRIM9 [SIGNOR; PMID 34199813]
131. UBC+UBE2R2 complex activates TRIM9 [SIGNOR; PMID 34199813]
132. UBC+UBE2S complex activates TRIM9 [SIGNOR; PMID 34199813]
133. UBC+UBE2T complex activates TRIM9 [SIGNOR; PMID 34199813]
134. UBC+UBE2U complex activates TRIM9 [SIGNOR; PMID 34199813]
135. UBC+UBE2V1 complex activates TRIM9 [SIGNOR; PMID 34199813]
136. UBC+UBE2V2 complex activates TRIM9 [SIGNOR; PMID 34199813]
137. UBC+UBE2W complex activates TRIM9 [SIGNOR; PMID 34199813]
138. UBC+UBE2Z complex activates TRIM9 [SIGNOR; PMID 34199813]
139. UBE2D2 (Ubiquitin-conjugating enzyme E2 D2) activates TRIM9 [SIGNOR; PMID 20085810]
140. AR (Androgen receptor) regulates transcription of TRIM9 [HTRIdb; PMID 20610535]
141. Phosphorylation at Ser76 by MAPK14 [PhosphoSite]
142. Phosphorylation at Ser80 by MAPK14 [PhosphoSite]
143. Binding partners, no direction known: BTRC [HINT, HPRD, HuRI, IntAct, SPIKE; PMID 26871637, 33961781, 16189514, 25416956, 31515488, 32296183]; CWF19L2 [HuRI, IntAct; PMID 25416956, 32296183]; NCF1 [HPRD, SPIKE; PMID 16189514]; SNAP25 [HPRD, SPIKE; PMID 11524423, 16189514]; SPG21 [HuRI, IntAct; PMID 25416956, 32296183]

Intercellular roles and location: intracellular